Compound: 2-(alpha-Hydroxypropyl)thiamine diphosphate
KEGG compound C21017
Also called: 2-Hydroxypropyl-ThPP

## Properties
* Formula: C15H25N4O8P2S
* Exact mass: 483.0868
* Mol weight: 483.40

## Reactions
* 2-Oxobutanoate + Thiamin diphosphate <=> 2-(alpha-Hydroxypropyl)thiamine diphosphate + CO2 (R10996, EC 1.2.4.4)
* 2-(alpha-Hydroxypropyl)thiamine diphosphate + Enzyme N6-(lipoyl)lysine <=> Enzyme N6-(S-propyldihydrolipoyl)lysine + Thiamin diphosphate (R10997, EC 1.2.4.4)

## Pathways
* Propanoate metabolism (map00640)
* Metabolic pathways (map01100)

## Cross-references
* PubChem: 254741471
* ChEBI: 190398
